LAB-mediated modulation of inflammatory responses in bovine mammary epithelial (BME) cells
Evaluation of the Immunomodulatory Ability of Lactic Acid Bacteria Isolated from Feedlot Cattle Against Mastitis Using a Bovine Mammary Epithelial Cells In Vitro Assay. Kohtaro Fukuyama, et al. Pathogens. 2020 May;9(5):410. PMC7281661, Figure 6

Proposed mechanism of LAB-mediated modulation of inflammatory responses in bovine mammary epithelial (BME) cells. Being Gram-positive bacteria, immunobiotic strains when pre-stimulated to BME cells were recognized by TLR2 and induced a downstream signaling cascade of NFkB transcription activation through adaptor protein MyD88, initiating the secretion of cytokine and chemokine profiles. The LPS derived from Escherichia coli, when used to challenge the immunobiotic-sensitized BME cells, was recognized by TLR4 and followed the same pathway for NFkB activation through MyD88, inducing inflammatory responses. Thus, having a strain-dependent variation, immunobiotic-mediated pre-activation of TLR2 might influence the subsequent TLR4-induced inflammation. L. acidophilus CRL2074 and L. rhamnosus CRL2084 showed the highest ability to differentially modulate the expression of proinflammatory cytokines and chemokines in LPS-challenged BME cells. In addition, several negative regulators of TLR signaling also influenced the resultant cytokine and chemokine profiles. The L. acidophilus CRL2074 pre-exposure was able to upregulate A20, SIGIRR, and Tollip expression, whereas L. rhamnosus CRL2084 only upregulated the expression of Tollip.

Text mining of the figure suggests these Homo sapiens genes: TLR2, TLR4, MYD88, SIGIRR, TOLLIP, CXCL3, IL1A, CXCL2
